Left side:
- hexan-1-ol: CHEBI:87393; formula C6H14O, charge 0; SMILES CCCCCCO
- octanoyl-CoA [octanoyl-CoA(4−)]: CHEBI:57386; formula C29H46N7O17P3S, charge -4; SMILES CCCCCCCC(=O)SCCNC(=O)CCNC(=O)[C@H](O)C(C)(C)COP(=O)([O-])OP(=O)([O-])OC[C@H]1O[C@@H](n2cnc3c(N)ncnc32)[C@H](O)[C@@H]1OP(=O)([O-])[O-]
Right side:
- hexyl octanoate: CHEBI:87490; formula C14H28O2, charge 0; SMILES CCCCCCCC(=O)OCCCCCC
- CoA [coenzyme A(4−)]: CHEBI:57287; formula C21H32N7O16P3S, charge -4; SMILES CC(C)(COP(=O)([O-])OP(=O)([O-])OC[C@H]1O[C@@H](n2cnc3c(N)ncnc32)[C@H](O)[C@@H]1OP(=O)([O-])[O-])[C@@H](O)C(=O)NCCC(=O)NCCS
Reaction SMILES (left to right): CCCCCCO.CCCCCCCC(=O)SCCNC(=O)CCNC(=O)[C@H](O)C(C)(C)COP(=O)([O-])OP(=O)([O-])OC[C@H]1O[C@@H](N2C=NC3=C2N=CN=C3N)[C@H](O)[C@@H]1OP(=O)([O-])[O-]>>CCCCCCCC(=O)OCCCCCC.CC(C)(COP(=O)([O-])OP(=O)([O-])OC[C@H]1O[C@@H](N2C=NC3=C2N=CN=C3N)[C@H](O)[C@@H]1OP(=O)([O-])[O-])[C@@H](O)C(=O)NCCC(=O)NCCS
Status: approved, chemically balanced.

Enzymes curated in Swiss-Prot (1 proteins, 1 organisms):
- Malus domestica (Apple) (Pyrus malus): AAT1RGA, Alcohol acyl transferase 1 allele RGa (Q64FJ6; physiological direction left-to-right; experimental; PMID:15955071)

Literature: PMID:15955071

These participants make up RHEA:65528: hexan-1-ol + octanoyl-CoA = hexyl octanoate + CoA
